ALKAL2: pathway-derived functional interactions
Reactome functional interaction network. Organism: Homo sapiens.

- ALKAL2 acts on and is acted on by [catalysis, same complex, shared input] ALK.
- ALKAL2 is acted on by [catalysis] PTPN6.
- ALKAL2 is functionally linked, without direction, to [same complex, shared input] FRS2, GRB2, IRS1, JAK3, LTK, PIK3CA, PIK3CB, PIK3R1, PIK3R2, PLCG1, SHC1, SOS1, SRC, TNK2.
- ALKAL2 is functionally linked, without direction, to [shared input] STAT3.